Pathway figure: USPs regulate renal fibrosis through inflammatory response
Paper: The Ubiquitin-Specific Protease Family: Master Regulators of Renal Fibrosis Pathogenesis and Therapeutic Targets. Yinhang Wang, et al. Int J Mol Sci. 2026 Mar;27(5). PMC12985270, F4
Possible Homo sapiens genes, matched automatically to the figure's text: USP25, CYLD, EGFR, STAT3, OTUD6A, USP11, OTUD1, CDK9

Caption: USPs regulate renal fibrosis through inflammatory response. USP25 inhibits the NF-κB signaling pathway by deubiquitinating TRAF6, and CyLD inhibits the NF-κB signaling pathway by reversing its K48-linked ubiquitination. OTUD1 promotes the phosphorylation of CDK9 through deubiquitination, thereby enhancing NF-κB activity. OTUD6A also promotes the phosphorylation and nuclear translocation of STAT3 through deubiquitination, thereby exacerbating angiotensin II (Ang II)-induced renal fibrosis
